peptidoglycan recycling I

Organisms with evidence: Escherichia coli str. K-12 substr. MG1655, Pseudomonas aeruginosa PAO1, Vibrio cholerae non-O1, Streptococcus sanguinis, Sulfurisphaera tokodaii, Campylobacter jejuni subsp. jejuni NCTC 11168 = ATCC 700819, Saccharomyces cerevisiae, Giardia duodenalis, Aedes aegypti, Arabidopsis thaliana, Mycobacterium tuberculosis H37Rv, Staphylococcus aureus
Source: MetaCyc

Identifier: PWY0-1261
Synonyms: peptidoglycan recycling I,1,6-anhydro-N-acetylmuramic acid recycling I; cell wall recycling I; anhydromuropeptides recycling I
Pathway class: Anhydromuropeptide Recycling
Linked pathways: UDP-N-acetyl-α-D-muramoyl-L-alanyl-γ-D-glutamyl-meso-2,6-diaminopimelate -> UDP-N-acetylmuramoyl-pentapeptide biosynthesis I (meso-diaminopimelate containing)
Expected taxonomic range: Bacteria
Key reactions: N-acetylmuramic acid 6-phosphate etherase

Reaction steps:
1. a mature peptidoglycan(n) (meso-DAP containing) => GlcNAc-1,6-anhMurNAc-L-Ala-γ-D-Glu-DAP-D-Ala + a mature peptidoglycan(n) (meso-DAP containing) (EC 4.2.2.f; RXN-17391)
   enzyme: peptidoglycan lytic exotransglycosylase [Escherichia coli], encoded by slt (b4392); located in cell wall (sensu Gram-negative Bacteria), periplasm (sensu Gram-negative Bacteria), membrane
   enzyme: peptidoglycan lytic exotransglycosylase [Escherichia coli], encoded by mltD (b0211); located in outer membrane (sensu Gram-negative Bacteria), inner membrane (sensu Gram-negative Bacteria)
   enzyme: peptidoglycan lytic exotransglycosylase [Escherichia coli], encoded by mltC (b2963), mltF (b2558); located in periplasm (sensu Gram-negative Bacteria), outer membrane (sensu Gram-negative Bacteria)
   enzyme: peptidoglycan lytic exotransglycosylase [Escherichia coli], encoded by mltA (b2813); located in inner membrane (sensu Gram-negative Bacteria), outer membrane (sensu Gram-negative Bacteria), periplasm (sensu Gram-negative Bacteria)
   enzyme: peptidoglycan lytic exotransglycosylase [Escherichia coli], encoded by emtA (b1193); located in outer membrane (sensu Gram-negative Bacteria)
   enzyme: peptidoglycan lytic exotransglycosylase [Escherichia coli], encoded by mltB (b2701); located in outer membrane (sensu Gram-negative Bacteria), periplasm (sensu Gram-negative Bacteria)
2. H+ [out] + GlcNAc-1,6-anhMurNAc-L-Ala-γ-D-Glu-DAP-D-Ala [out] <=> H+ + GlcNAc-1,6-anhMurNAc-L-Ala-γ-D-Glu-DAP-D-Ala (TRANS-RXN0-226)
   enzyme: muropeptide:proton symport, gene not recorded
3. GlcNAc-1,6-anhMurNAc-L-Ala-γ-D-Glu-DAP-D-Ala + H2O => N-acetyl-β-D-glucosamine-1,6-anhydro-N-acetyl-β-D-muramate + L-alanyl-γ-D-glutamyl-meso-2,6-diaminopimeloyl-D-alanine (EC 3.5.1.28; RXN0-5225)
   enzyme: 1,6-anhydro-N-acetylmuramoyl-L-alanine amidase [Escherichia coli], encoded by ampD (b0110); located in cytosol
   enzyme: N-acetylmuramoyl-L-alanine amidase [Pseudomonas aeruginosa], encoded by ampD (G3XCW9)
   enzyme: anhydro-N-acetylmuramoyl-L-alanine amidase [Escherichia coli], encoded by amiD (b0867); cofactors: Zn2+; located in outer membrane (sensu Gram-negative Bacteria)
4. N-acetyl-β-D-glucosamine-1,6-anhydro-N-acetyl-β-D-muramate + H2O => N-acetyl-D-glucosamine + 1,6-anhydro-N-acetyl-β-muramate (EC 3.2.1.52; RXN0-5226)
   enzyme: β-N-acetylhexosaminidase [Pseudomonas aeruginosa], encoded by nagZ (PA3005)
   enzyme: glcNAc-1,6-anhMurNAcaminidase [Escherichia coli], encoded by nagZ (b1107); located in cytosol
5. 1,6-anhydro-N-acetyl-β-muramate + ATP + H2O => H+ + N-acetyl-D-muramate 6-phosphate + ADP (EC 2.7.1.170; RXN0-4621)
   enzyme: anhydro-N-acetylmuramic acid kinase [Escherichia coli], encoded by anmK (b1640); cofactors: Mg2+; inhibited by ADP
   enzyme: anhydro-N-acetylmuramic acid kinase [Pseudomonas aeruginosa], encoded by anmK (PA0666); cofactors: Mg2+
6. N-acetyl-D-muramate 6-phosphate + H2O <=> N-acetyl-D-glucosamine 6-phosphate + (R)-lactate (EC 4.2.1.126; RXN0-4641)
   enzyme: N-acetylmuramic acid 6-phosphate etherase [Escherichia coli], encoded by murQ (b2428); located in cytosol
7. N-acetyl-D-glucosamine 6-phosphate + H2O => D-glucosamine 6-phosphate + acetate (EC 3.5.1.25; NAG6PDEACET-RXN)
   enzyme: N-acetylglucosamine-6-phosphate deacetylase [Escherichia coli], encoded by nagA (b0677); cofactors: Zn2+; inhibited by acetate (competitive), D-glucosamine 6-phosphate (noncompetitive), β-D-fructofuranose 6-phosphate; located in cytosol
   enzyme: N-acetylglucosamine-6-phosphate deacetylase [Vibrio cholerae], encoded by nagA (VC_0994); activated by Co2+; inhibited by Cu2+, EDTA, p-chloromercuribenzoate, N-ethylmaleimide
   enzyme: N-acetylglucosamine-6-phosphate deacetylase [Streptococcus sanguinis], encoded by nagA (A3CQ16)
8. D-glucosamine 6-phosphate <=> α-D-glucosamine 1-phosphate (EC 5.4.2.10; 5.4.2.10-RXN)
   enzyme: phosphoglucosamine mutase [Escherichia coli], encoded by glmM (b3176); cofactors: glucosamine 1,6-diphosphate; located in cytosol
   enzyme: phosphoglucosamine mutase [Sulfolobus tokodaii], encoded by ST0242 (STK_02420)
   enzyme: phosphoglucosamine mutase [Campylobacter jejuni], encoded by pgmL (Q0P8K7)
9. acetyl-CoA + α-D-glucosamine 1-phosphate => N-acetyl-α-D-glucosamine 1-phosphate + coenzyme A + H+ (EC 2.3.1.157; 2.3.1.157-RXN)
   enzyme: glucosamine-1-phosphate N-acetyltransferase [Sulfolobus tokodaii], encoded by ST0452 (STK_04520)
   enzyme: glucosamine-1-phosphate acetyltransferase [Escherichia coli], encoded by glmU (b3730); cofactors: Mg2+; inhibited by N-acetyl-D-muramate, 2-nitro-5-thiocyanobenzoate, 5,5'-dithio-bis-2-nitrobenzoate, N-ethylmaleimide, N-acetyl-α-D-glucosamine 1-phosphate (competitive), N-acetyl-α-D-muramate 1-phosphate, iodoacetamide, p-hydroxymercuribenzoate, UDP-N-acetyl-α-D-muramate, dihydro-UDP-N-acetylmuramate; located in cytosol
10. UTP + N-acetyl-α-D-glucosamine 1-phosphate + H+ => UDP-N-acetyl-α-D-glucosamine + diphosphate (EC 2.7.7.23; NAG1P-URIDYLTRANS-RXN)
   enzyme: UDP-N-acetylglucosamine pyrophosphorylase [Saccharomyces cerevisiae], encoded by QRI1 (YDL103C)
   enzyme: UDP-N-acetylglucosamine pyrophosphorylase [Giardia intestinalis], encoded by UAP (Q8MUP8); cofactors: Mg2+; located in cytosol
   enzyme: UDP-N-acetylglucosamine pyrophosphorylase [Aedes aegypti], encoded by Uap (Q6GW02)
   enzyme: UDP-N-acetylglucosamine diphosphorylase [Sulfolobus tokodaii], encoded by ST0452 (STK_04520); cofactors: Mg2+
   enzyme: N-acetylglucosamine-1-phosphate uridyltransferase [Escherichia coli], encoded by glmU (b3730); cofactors: Mg2+; located in cytosol
   enzyme: UDP-N-acetylglucosamine pyrophosphorylase, gene not recorded (protein UDP-N-acetylglucosamine pyrophosphorylase subunit); activated by Zn2+, Ni2+, Co2+, Mg2+, Mn2+, Cu2+, Fe2+
   enzyme: N-acetylglucosamine-1-phosphate uridylyltransferase [Arabidopsis thaliana], encoded by AT2G35020.1 (At2g35020)
11. UDP-N-acetyl-α-D-glucosamine + phosphoenolpyruvate => UDP-N-acetyl-α-D-glucosamine-enolpyruvate + phosphate (EC 2.5.1.7; UDPNACETYLGLUCOSAMENOLPYRTRANS-RXN)
   enzyme: UDP-N-acetylglucosamine enolpyruvyl transferase [Mycobacterium tuberculosis], encoded by murA (Rv1315)
   enzyme: UDP-N-acetylglucosamine 1-carboxyvinyltransferase [Staphylococcus aureus], encoded by murZ (SA1926), murA (SA1902); inhibited by fosfomycin
   enzyme: UDP-N-acetylglucosamine 1-carboxyvinyltransferase [Escherichia coli], encoded by murA (b3189); inhibited by fosfomycin (irreversible), bromoacetate (irreversible), UDP-N-acetyl-α-D-muramate (competitive), UDP-N-acetyl-α-D-glucosamine 3'-phosphate; located in cytosol
12. H+ + NADPH + UDP-N-acetyl-α-D-glucosamine-enolpyruvate => NADP+ + UDP-N-acetyl-α-D-muramate (EC 1.3.1.98; UDPNACETYLMURAMATEDEHYDROG-RXN)
   enzyme: UDP-N-acetylenolpyruvoylglucosamine reductase [Escherichia coli], encoded by murB (b3972); cofactors: FAD; activated by K+, ammonium; located in cytosol
   enzyme: UDP-N-acetylenolpyruvoylglucosamine reductase [Staphylococcus aureus], encoded by murB (P61431); cofactors: FAD; located in cytosol
   enzyme: UDP-N-acetylenolpyruvylglucosamine reductase [Mycobacterium tuberculosis], encoded by murB (B5AFK3)
13. L-alanyl-γ-D-glutamyl-meso-2,6-diaminopimeloyl-D-alanine + H2O => L-alanyl-γ-D-glutamyl-meso-diaminopimelate + D-alanine (EC 3.4.17.13; RXN0-5227)
   enzyme: peptidoglycan LD-carboxypeptidase [Escherichia coli], encoded by mepS (b2175); located in outer membrane (sensu Gram-negative Bacteria)
   enzyme: muramoyltetrapeptide carboxypeptidase [Pseudomonas aeruginosa], encoded by idcA (PA5198)
   enzyme: L,D-carboxypeptidase [Escherichia coli], encoded by ldcA (b1192); located in cytosol
   follows step 3
14. UDP-N-acetyl-α-D-muramate + L-alanyl-γ-D-glutamyl-meso-diaminopimelate + ATP => H+ + UDP-N-acetyl-α-D-muramoyl-L-alanyl-γ-D-glutamyl-meso-2,6-diaminopimelate + ADP + phosphate (EC 6.3.2.45; RXN0-2361)
   enzyme: UDP-N-acetylmuramate--L-alanyl-gamma-D-glutamyl-meso-2,6-diaminoheptandioate ligase [Pseudomonas aeruginosa], encoded by mpl (Q9HX07)
   enzyme: UDP-N-acetylmuramate:L-alanyl-γ-D-glutamyl-meso-diaminopimelate ligase [Escherichia coli], encoded by mpl (b4233); cofactors: Mg2+; located in cytosol, extracellular space
   follows step 12

Genes (29): slt, mltD, mltC, mltA, emtA, mltB, mltF, ampD, amiD, nagZ, anmK, murQ, nagA, glmM, ST0242, pgmL, ST0452, glmU, QRI1, UAP, Uap, AT2G35020.1, murA, murZ, murB, mepS, idcA, ldcA, mpl
